Pathway figure: RAM1 and RAM2 Have Roles in Cutin Monomer Biosynthesis.Myc or Nod factors activate the common symbiosis pathway (CSP) to activate the GRAS transcription factors NSP1, NSP2, and RAM1
Paper: Signaling at the Root Surface: The Role of Cutin Monomers in Mycorrhization. Jeremy D. Murray, et al. Mol Plant. 2013 Sep;6(5):1381-1383. PMC3777838, F1

Caption: RAM1 and RAM2 Have Roles in Cutin Monomer Biosynthesis.Myc or Nod factors activate the common symbiosis pathway (CSP) to activate the GRAS transcription factors NSP1, NSP2, and RAM1. NSP1 and NSP2 have been shown to be involved in strigolactone biosynthesis (). In roots, cutin monomers produced by RAM2 promote appressorium formation by P. palmivora and may play an analogous role in hyphopodia formation by AMF. In the latter case, RAM2 expression is dependent on RAM1. In seeds, RAM2 expression may be under developmental control and the cutin monomers produced may get incorporated into cutin.
